Automatic matches of the figure's words to Homo sapiens gene names (unchecked): APC, GSK3B, MTOR, STAT3, RICTOR, RHEB, OTP

Caption: Illustrates the multifaceted mechanisms of action of niclosamide in cancer treatment. It depicts niclosamide as a mitochondrial uncoupler that disrupts ATP production and induces Cytc release, leading to apoptosis through reactive oxygen species (ROS) generation, and niclosamide’s inhibition of the STAT3 signaling pathway, blocking cancer cell proliferation; disruption of the mTOR pathway via activation of the tuberous sclerosis complex (TSC); degradation of LRP6 to inhibit the Wnt/β-catenin pathway; and suppression of the NF-κB pathway by inhibiting IκB kinase (IKK), thus reducing anti-apoptotic gene expression [32]. Collectively, these actions highlight niclosamide’s potential as a versatile therapeutic agent in oncology (Created with BioRender)
Paper: Optimizing Niclosamide for Cancer Therapy: Improving Bioavailability via Structural Modification and Nanotechnology. Russell Wiggins, et al. Cancers (Basel). 2024 Oct;16(20). PMC11506536, F2
Pathway figure: Illustrates the multifaceted mechanisms of action of niclosamide in cancer treatment
